Pathway: protein ubiquitination
Organism: Komagataella pastoris (Yeast) (Pichia pastoris)

Class: Protein modification

Member: Peroxisome biogenesis factor 10, gene PEX10, UniProt Q92265, EC 2.3.2.27
  S-ubiquitinyl-[E2 ubiquitin-conjugating enzyme]-L-cysteine + [acceptor protein]-L-lysine = [E2 ubiquitin-conjugating enzyme]-L-cysteine + N(6)-ubiquitinyl-[acceptor protein]-L-lysine. PMID:23344950
  Regulation: The E3 ubiquitin-protein ligase activity is stimulated by PEX12.
  Location: Peroxisome membrane; Multi-pass membrane protein
  Function: E3 ubiquitin-protein ligase component of the peroxisomal translocation complex (PubMed:12121419, PubMed:23344950, PubMed:7565793). The two types of peroxisomal matrix targeting signals, PTS1 and PTS2, are first recognized in the cytosol by their receptors PEX5 and PEX7, respectively, which then carry the cargo to the peroxisomal membrane. The peroxisomal targeting signal (PTS) receptor-cargo complexes interact with peroxisomal membrane protein (PMP) components of the docking complex. They have then additional downstream interactions with the translocation complex, leading to the transport of fully folded and oligomerized cargo into the peroxisome matrix (PubMed:12121419). The peroxisomal translocation complex forms the retrotranslocation channel with each subunit contributing transmembrane segments that coassemble into an open channel that specifically allows the passage of PEX5 and PEX20 through the peroxisomal membrane (By similarity). Specifically catalyzes monoubiquitination of PEX5 and/or PEX20 at 'Cys-6' and 'Cys-8', respectively, a modification that acts as a signal for PEX5 or PEX20 export from peroxisomes to the cytosol, thereby promoting PEX5 and PEX20 recycling (PubMed:12121419, PubMed:23344950).
  Evidence for the pathway: experimental (PMID:7565793)
Member: Peroxisome assembly protein 12, gene PEX12, UniProt Q01961
  Location: Peroxisome membrane; Multi-pass membrane protein
  Function: Component of a retrotranslocation channel required for peroxisome organization by mediating export of the PEX5 and/or PEX20 receptors from peroxisomes to the cytosol, thereby promoting PEX5 and PEX20 recycling (PubMed:23344950). The retrotranslocation channel is composed of PEX2, PEX10 and PEX12; each subunit contributing transmembrane segments that coassemble into an open channel that specifically allows the passage of PEX5 and/or PEX20 through the peroxisomal membrane (By similarity). PEX12 also regulates PEX5 and/or PEX20 recycling by activating the E3 ubiquitin-protein ligase activity of PEX10 (By similarity). When PEX5 or PEX20 recycling is compromised, PEX12 stimulates PEX10-mediated polyubiquitination of PEX5 and/or PEX20, leading to its subsequent degradation (By similarity).
  Evidence for the pathway: by similarity
Member: Peroxisomal biogenesis factor 2, gene PEX2, UniProt Q01964, EC 2.3.2.36
  [E2 ubiquitin-conjugating enzyme]-S-ubiquitinyl-L-cysteine + [acceptor protein]-L-cysteine = [E2 ubiquitin-conjugating enzyme]-L-cysteine + [acceptor protein]-S-ubiquitinyl-L-cysteine. PMID:23344950
  Location: Peroxisome membrane; Multi-pass membrane protein
  Function: E3 ubiquitin-protein ligase component of the peroxisomal translocation complex (PubMed:12121419, PubMed:23344950). The two types of peroxisomal matrix targeting signals, PTS1 and PTS2, are first recognized in the cytosol by their receptors PEX5 and PEX7, respectively, which then carry the cargo to the peroxisomal membrane. The peroxisomal targeting signal (PTS) receptor-cargo complexes interact with peroxisomal membrane protein (PMP) components of the docking complex. They have then additional downstream interactions with the translocation complex, leading to the transport of fully folded and oligomerized cargo into the peroxisome matrix (PubMed:12121419). The peroxisomal translocation complex forms the retrotranslocation channel with each subunit contributing transmembrane segments that coassemble into an open channel that specifically allows the passage of PEX5 and PEX20 through the peroxisomal membrane (By similarity). Specifically catalyzes monoubiquitination of PEX5 and/or PEX20 at 'Cys-6' and 'Cys-8', respectively, a modification that acts as a signal for PEX5 or PEX20 export from peroxisomes to the cytosol, thereby promoting PEX5 and PEX20 recycling (PubMed:12121419, PubMed:23344950).
  Evidence for the pathway: experimental (PMID:23344950)
Member: Ubiquitin-conjugating enzyme E2 enzyme activator PEX22, gene PEX22, UniProt Q9UW82
  Location: Peroxisome membrane; Single-pass membrane protein; Cytoplasmic side
  Function: Peroxisome assembly protein that acts late in peroxisomal matrix protein import, after matrix protein translocation (PubMed:11003648). Assists in the ubiquitination of peroxisomal proteins by anchoring ubiquitin-conjugating enzyme E2 PEX4 to the peroxisomal membrane (PubMed:10402463). Also stimulates PEX4 enzymatic activity (By similarity).
  Evidence for the pathway: by similarity
Member: Ubiquitin-conjugating enzyme E2 PEX4, gene PEX4, UniProt P49428, EC 2.3.2.23
  S-ubiquitinyl-[E1 ubiquitin-activating enzyme]-L-cysteine + [E2 ubiquitin-conjugating enzyme]-L-cysteine = [E1 ubiquitin-activating enzyme]-L-cysteine + S-ubiquitinyl-[E2 ubiquitin-conjugating enzyme]-L-cysteine. PMID:23344950
  Location: Peroxisome membrane; Peripheral membrane protein; Cytoplasmic side
  Function: E2 ubiquitin-conjugating enzyme involved in the ubiquitination of proteins associated with the peroxisomal membrane (PubMed:11003648, PubMed:8063827, PubMed:23344950). Together with the peroxisomal retrotranslocation channel, involved in the monoubiquitination of the peroxisomal targeting signal receptor PEX5, targeting it for recycling to the cytosol (By similarity). Required for both monoubiquitination and polyubiquitination of coreceptor PEX20 (PubMed:11003648). Polyubiquitination of PEX20 at conserved lysine 'Lys-19' near the N-terminus leads to its proteasomal degradation, whereas a monoubiquitination at the conserved cysteine 'Cys-8' is essential for its recycling (PubMed:23344950).
  Evidence for the pathway: experimental (PMID:23344950)
